# Zur regulon

Organism: Frankia sp. EAN1pec
Source: RegPrecise 3
Regulator type: Transcription factor
Regulation mode: repressor
Size: 5 genes in 2 operons
Method: comparative genomics reconstruction; positions are relative to the first gene's start codon

Regulated operons:
- zur. Site: AATGAAAACCGATGTCAAC at -134 (score 5.1). Genes: zur (Franean1_7263): Zinc homeostasis transcriptional regulator Zur, Fur family.
- znuA2-Franean1_7254-Franean1_7255-Franean1_7256. Site: ATCGACAACCGTTTTCATT at -25 (score 5.8). Genes: znuA2 (Franean1_7253): Zinc ABC transporter, periplasmic-binding protein ZnuA; Franean1_7254: ABC-type uncharacterized transport system, duplicated ATPase component; Franean1_7255: ABC-type Mn2+/Zn2+ transport systems, permease components; Franean1_7256: ABC-type Mn2+/Zn2+ transport systems, permease components.

Biological process: Zinc homeostasis
Effector: Zinc ion, (Zn2+)
Regulator family: FUR
Regulator locus tag: Franean1_7263
Regulog: Zur - Frankineae/Propionibacterineae/Pseudonocardiaceae
